Automatic matches of the figure's words to Homo sapiens gene names (unchecked): TP53, IFNG, TNF, BRCA1, NFKBIA, REL, STAT3, SNAI1, SP1, POU2F1, MYC, FOSL1, HIF1A, WT1, IL17A, CD93, EDN1, FCGR2B, GATA2, GJA1, IKBKG, ANGPT1, ADRB3, IRAK3, ABL2, ABI2, JAK2, VEGFC, LIF, NFKBIZ, SYK, NOS2, PIK3CG, SERPING1, TP63, YBX1, C3AR1, ATP1A4, IL17RA, TBXA2R

Caption: (A) Pathway analysis for hyperoxia-responsive genes in PBS-received Nrf2+/+ mice (n= 7162 genes, P < 0.01, Moderated t-test) demonstrated p53 as a key upstream regulator for the hyperoxia-altered lung genes, which may sequentially modulate other signal transducers. (B) In Nrf2−/− mice that received PBS, O2 altered genes (n = 4,799, P < 0.01) involved predominantly in IL-17A signaling pathway, which may lead to severe neutrophil infiltration. (C) Nrf2-dependently modulated genes during hyperoxia (n = 816, P < 0.01) such as Selp and Fcgr2b may contribute to the differential lung edema between Nrf2+/+ and Nrf2−/− mice given PBS.
Paper: Sulforaphane enriched transcriptome of lung mitochondrial energy metabolism and provided pulmonary injury protection via Nrf2 in mice. Hye-Youn Cho, et al. Toxicol Appl Pharmacol. 2019 Feb 1;364:29-44. PMC6658087, F5
Pathway figure: Sulforaphane enriched transcriptome of lung mitochondrial energy metabolism and provided pulmonary injury protection via Nrf2 in mice
